MNXR206211: reaction in the MetaNetX namespace

Reaction: Phosphatidylcholine [side 1] + H(+) [side 1] + ADP [side 1] + phosphate [side 1] = Phosphatidylcholine [side 2] + ATP [side 1] + H2O [side 1]
Mass and charge balanced. Transport between compartments.
Compounds:
- Phosphatidylcholine (MNXM1564056; vmhM:pchol_hs), C10H18NO8P*2, charge 0, SMILES [*]C(=O)OCC(COP(=O)([O-])OCC[N+](C)(C)C)OC([*])=O
- H(+) (MNXM1; mnx:PROTON), H, charge 1, SMILES [H+]
- ADP (MNXM40333; chebi:456216), C10H12N5O10P2, charge -3, SMILES NC1=NC=NC2=C1N=CN2[C@@H]1O[C@H](COP(=O)([O-])OP(=O)([O-])[O-])[C@@H](O)[C@H]1O
- phosphate (MNXM9; chebi:43474), HO4P, charge -2, SMILES [H]OP(=O)([O-])[O-]
- ATP (MNXM3; chebi:30616), C10H12N5O13P3, charge -4, SMILES NC1=NC=NC2=C1N=CN2[C@@H]1O[C@H](COP(=O)([O-])OP(=O)([O-])OP(=O)([O-])[O-])[C@@H](O)[C@H]1O
- H2O (WATER; mnx:WATER), H2O, charge 0, SMILES [H]O[H]

The same reaction in each source database:
- VMH PCFLOPm: Water [cytosol] + ATP [cytosol] + Phosphatidylcholine [mitochondrion] => h [cytosol] + ADP [cytosol] + hydrogenphosphate [cytosol] + Phosphatidylcholine [cytosol]
